Pathway figure: Schemata of the proposed CO/IL-10-dependent anti-inflammatory signaling pathway
Paper: Carbon Monoxide Inhibits Tenascin-C Mediated Inflammation via IL-10 Expression in a Septic Mouse Model. Md. Jamal Uddin, et al. Mediators Inflamm. 2015;2015:613249. PMC4617695, F6
Automatic matches of the figure's words to Homo sapiens gene names (unchecked): HMOX1, IRF6, IL10, TNF, IL6

Caption: Schemata of the proposed CO/IL-10-dependent anti-inflammatory signaling pathway. Carbon monoxide increased IL-10 expression and inhibited TN-C-induced inflammation in a septic mouse model in vivo and in vitro.
